MNXR116538: reaction in the MetaNetX namespace

Reaction: 3 H(+) (MNXM1) + phosphonoformate (MNXM5274) + NADPH (MNXM738702) = NADP(+) (MNXM5) + Formylphosphonate (MNXM7671) + H2O (WATER)
Mass and charge balanced.
Compounds:
- H(+) (MNXM1; mnx:PROTON), H, charge 1, SMILES [H+]
- phosphonoformate (MNXM5274; chebi:91254), CHO5P, charge -2, SMILES [H]OP(=O)([O-])C(=O)[O-]
- NADPH (MNXM738702; chebi:57783), C21H26N7O17P3, charge -4, SMILES NC(=O)C1=CN([C@@H]2O[C@H](COP(=O)([O-])OP(=O)([O-])OC[C@H]3O[C@@H](N4C=NC5=C4N=CN=C5N)[C@H](OP(=O)([O-])[O-])[C@@H]3O)[C@@H](O)[C@H]2O)C=CC1
- NADP(+) (MNXM5; chebi:58349), C21H25N7O17P3, charge -3, SMILES NC(=O)C1=CC=C[N+]([C@@H]2O[C@H](COP(=O)([O-])OP(=O)([O-])OC[C@H]3O[C@@H](N4C=NC5=C4N=CN=C5N)[C@H](OP(=O)([O-])[O-])[C@@H]3O)[C@@H](O)[C@H]2O)=C1
- Formylphosphonate (MNXM7671; chebi:81399), CH3O4P, charge 0, SMILES [H]OP(=O)(O[H])C([H])=O
- H2O (WATER; mnx:WATER), H2O, charge 0, SMILES [H]O[H]
EC numbers: 1.2.1

The same reaction in each source database:
- MetaCyc RXN-10835: phosphonoformaldehyde + H2O + NADP+ => phosphonoformate + NADPH + H+
- ModelSEED rxn45796: H2O + NADP + Formylphosphonate = NADPH + H+ + Foscarnet
